# chemotactic transducer for trichloroethylene [positive chemotaxis], CttP McpA (cttP, PA0180); also called mcpA

Organism: Pseudomonas aeruginosa PAO1
Location: Cytoplasmic Membrane
General function: signal transduction, chemotaxis
Specific function: signal transducer activity